1-palmitoyl-2-vernoloyl-phosphatidylcholine (cpd23509) in ModelSEED biochemistry

formula C42H80NO9P, charge 0, mass 773.0; SMILES CCCCCCCCCCCCCCCC(=O)OC[C@H](COP(=O)([O-])OCC[N+](C)(C)C)OC(=O)CCCCCCC/C=C\CC1OC1CCCCC; InChIKey HZKBHRZARZUXPO-JLBYXMBLSA-N

MetaCyc CPD-12644

Formed in:
- H2O [inside] + ATP [inside] + 1-palmitoyl-2-vernoloyl-phosphatidylcholine [inside] => ADP [inside] + Phosphate [inside] + H+ [inside] + 1-palmitoyl-2-vernoloyl-phosphatidylcholine [outside] (rxn18198, EC 3.6.3.1)
- NADPH + O2 + H+ + 1-16:0-2-18:2-phosphatidylcholine => H2O + NADP + 1-palmitoyl-2-vernoloyl-phosphatidylcholine (rxn22041, EC 1.14.13.-)
- O2 + Reduced flavin + 1-16:0-2-18:2-phosphatidylcholine <=> H2O + H+ + Flavin + 1-palmitoyl-2-vernoloyl-phosphatidylcholine (rxn47069)